A KEGG ortholog group

[Functional classification]
* KEGG Orthology (KO) > Brite Hierarchies > Protein families: signaling and cellular processes > Secretion system
* Secretion system > Type IV secretion system > Conjugal transfer pilus assembly protein

This ortholog is conjugal transfer pilus assembly protein TraV.
KEGG ortholog K12064
Symbol: traV

[Cross-references]
* TC: 3.A.7.11.1

[References]
* Hamilton HL et al. Neisseria gonorrhoeae secretes chromosomal DNA via a novel type IV secretion system. Mol Microbiol 55:1704-21 (2005) doi:10.1111/j.1365-2958.2005.04521.x
